Causal activity model. Organism: Xenopus tropicalis.

1. activity of sf3b4 [PMID 40126363]
   part of: neural crest cell migration [PMID 40126363]

Gene products: sf3b4

Model: enabled by sf3b4 Xenopus